3-dinitrobenzene
Rattus norvegicus, Comparative Toxicogenomics Database, MeSH C017906

3-dinitrobenzene results in increased expression of mRNA:
- Abcb1a, Abcg3l4, Acot2, Ajuba, Akr1b15, Akr7a3, Alkbh6, Anxa2, Arap3, Armcx6, Atp6v0a1, B2m, Bacc1, Bcl9, Bhlhe40, C1qa, C1qb, C3ar1, Calml3, Calu, Ccdc107, Ccrl2, Cdh2, Cdk16, Cdk5, Cdkn2d, Cers5, Clec10a, Clec4a1, Ctdspl, Ctnna1, Cxcl9, Ddb1, Ddhd1, Ddit4, Dpysl4, Dusp5, Dusp6, Ehd1, Ei24, Entrep1, Etv5, Fermt2, Fli1, Fnbp1, Fut2, Gadd45g, Galnt6, Gbp2, Gbp4, Gna14, Gsn, Gstp1, Hmox1, Hps6, Ier3, Ifi27l2a, Ifi44l, Il6r, Itgb1, Kcnd1, Kcnk6, Krt19, Lamc3, Lhcgr, Lsr, Map3k8, Mbnl3, Mllt3, Mthfs, Nab2, Nectin2, Nid1, Nos3, Npas1, Nup210, Nxn, Obsl1, P3h4, Palld, Pcsk1, Pdia3, Pdyn, Pea15, Pir, Plin2, Pon2, Ppdpf, Ppm1h, Ppp3r1, Ptk7, Ptpn3, Ptpn7, Ptprf, Rab20, Rab5c, Rae1, Rasd1, Rasl11b, Rbmx, Rcan1, Rilpl1, Rnd1, Rps6ka3, RT1-S3, S100a10, Sardh, Sdc4, Sh2d4a, Sh3glb2, Slc25a4, Slc44a1, Slc45a1, Spmip11, St3gal4, Stat3, Stx11, Taf1, Tek, Testin, Tjp2, Tkt, Tpd52l1, Tpm1, Ubash3b, Usf1, Vcl, Wdr3, Wnk4, Wnt2, Wnt5b, Zcchc12, Zhx2, Zyx (PMID 21983209)
- Apaf1, Bak1, Ccn2, Cgn, Cish, Ctnnb1, Cyp46a1, Itih4, Jam2, Lif, Mylk, Psma3, Psma4, Psma5, Psmb2, Psmb6, Sorbs1, Tiam1, Ube2b, Ube2d2, Ube2e3, Ube2g1, Ube4a, Usp28, Usp32, Usp40, Usp47, Usp48, Usp54, Wnt4 (PMID 24140754)
- Bbc3, Casp6, Cdk4, Cflar, Chek1, Edn1, Il1a, Plk2, Rras2, Slk, Smad7, Smc1a, Tnfrsf12a, Tnfrsf1a (PMID 22841810)
- Bax, Bcl2, Bcl2l1 (PMID 16025311)

3-dinitrobenzene results in decreased expression of mRNA:
- Abca5, Ankrd34b, Arhgap44, Asb5, Atg4c, Atp6v1c2, Aurkc, Avil, B3galnt1, B3galt5, Bcl11a, Bhlhe41, Bmper, Brinp2, C1h15orf40, C2cd4b, C2h4orf46, Cabp4, Cacna1h, Ccar1, Ccdc117, Ccdc88a, Ccdc97, Cd55, Cdc42ep3, Cdk14, Cep70, Cfap410, Cklf, Commd1, Cpeb2, Crebrf, Cspp1, Cstf2t, Cutc, Dcaf6, Dcdc2a, Depdc1b, Dixdc1, Dmac2l, Dnph1, Dr1, Dtnbp1, Ebpl, Epha4, F8, Fbxo9, Foxp2, Frs3, Gmpr2, Gopc, H2ac25, H2ax, Hace1, Hmcn1, Id4, Kidins220, Lef1, Lsm11, Macroh2a2, Man2a2, Marchf3, Mettl6, Micu3, Mllt10, Mrs2, Msrb2, Naa40, Nrip3, Ntn5, Parp2, Pask, Pbk, Pde4dip, Pgm2l1, Phf2, Pkib, Polb, Polr3k, Prmt2, Prok2, Rad50, Ramac, Rbm20, Resf1, Rfx4, Rnf6, Scg2, Serpinb6b, Sfrp4, Shq1, Skor1, Slc12a6, Slc34a2, Spdya, Sptbn4, Stambp, Sumf2, Tbc1d5, Tbccd1, Tdrd1, Telo2, Tgfa, Thoc7, Tmed4, Tmem198b, Tmem230, Tmem38b, Tmem67, Trim14, Tyw2, Ufl1, Usp35, Vps26a, Xrcc2, Zfp446, Znrf2 (PMID 21983209)
- Ddx28, Gjb6, Gpr61, Nectin3, Nol4, Pcdh8, Psip1, Ripply3, Shc3, Smurf1, Uba1, Ubd, Ube2a, Ube2c, Ube2d1, Ube2m, Ube2n, Zfp68 (PMID 24140754)
- Bcl2l1, Birc2, Cdc16, Cdc20, Cdk1, Ciapin1, Hspb8, Lhb, Mapk15, Pitx2, Plk1, Ppp2r1b, Pttg1, Socs2, Star (PMID 22841810)
- ABCB1, Aqp4, Cldn5 (PMID 16142770)

3-dinitrobenzene affects the expression of mRNA:
- Alpl, Echdc1, F2, Ier3, Kcnip1, Nes, Pbk, Slc13a3, Stx17, Trim14, Xirp1 (PMID 24140754)
- Psmb1, Psmb10, Psmb2, Psmb5, Psmb8, Psmb9, Uba1, Ube2d3, Uchl1 (PMID 16988215)

3-dinitrobenzene results in decreased expression of protein:
- Ankrd2, Arpc4, C2, Cps1, Dusp23, Fabp9, Fars2, Fermt1, Gapdhs, Krt10, Nit1, Pdxp, Pin1, Plcb4, Ppp1ca, Psmb2, Spaca9, Tpi1, Zfp672 (PMID 24140754)
- Gja1 (PMID 15082077)

3-dinitrobenzene results in increased oxidation of protein:
- Abat, Acat1, Atp2b2, Cox6c, Dync1h1, Gapdh, Gstk1, Hadhb, Ndufa6, Oxct1, Sdha, Snap25, Stxbp1, Tubb2a (PMID 25716674)

3-dinitrobenzene results in increased metabolism of protein:
- Aco2, Alb, Aldh2, Atp5f1b, Calr, Hsp90b1, Hspa5, P4hb, Pdia3, Vim (PMID 21402099)

3-dinitrobenzene results in increased expression of protein:
- Abhd10, Acaa2, Lrrc23 (PMID 24140754)
- HBG2 (PMID 25716674)

3-dinitrobenzene results in increased cleavage of protein:
- Casp3, Casp6 (PMID 22841810)

3-dinitrobenzene binds to protein:
- Aldh2 (PMID 11896682)

3-dinitrobenzene results in decreased expression of protein modified form:
- Gja1 (PMID 15082077)

Interactions in context:
- BCL2L1 protein affects the susceptibility to 3-dinitrobenzene (PMID 16257055)
- [5-methoxyindole-2-carboxylic acid results in decreased activity of DLD protein] inhibits the reaction [3-dinitrobenzene results in decreased abundance of Thioctic Acid] (PMID 21551353)

Effects on cell and tissue processes:
- 3-dinitrobenzene results in increased positive regulation of cell death, in Astrocytes, Cell Line (PMID 26769196)
- 3-dinitrobenzene inhibits the reaction [Potassium Chloride results in increased positive regulation of membrane depolarization], in Neurons, Cells, Cultured (PMID 26769196)
- 3-dinitrobenzene results in decreased positive regulation of mitochondrial membrane potential, in Astrocytes, Cell Line (PMID 26769196)
- 3-dinitrobenzene results in increased protein oxidation, in Brain Stem, Mitochondria (PMID 25716674)
- 3-dinitrobenzene results in decreased regulation of mitochondrion organization, in Astrocytes, Cell Line (PMID 26769196)
- 3-dinitrobenzene affects spermatogenesis, in Spermatozoa (PMID 32418910)
- 3-dinitrobenzene results in increased vacuole organization, in Sertoli Cells (PMID 32418910)
